Reaction: H2O + O-Propionyl-ADP-ribose <-> Propanoate + ADPribose (SABIO-RK)

Homo sapiens: In linear amides (EC 3.5.1), OARD1 (Q9Y530). Source: Orphan macrodomain protein (human C6orf130) is an O-acyl-ADP-ribose deacylase: solution structure and catalytic properties (PMID 21849506).
  - H2O + O-Propionyl-ADP-ribose => ADPribose + Propanoate; rate law Michaelis-Menten; recombinant; 23 °C; Km(O-Propionyl-ADP-ribose) 0.0002207 ± 2.64e-05 M, concentration(unknown compound) 5e-07 M, concentration(O-Propionyl-ADP-ribose) 2e-05 to 0.0016 M, kcat/Km(O-Propionyl-ADP-ribose) 1090 ± 190 M^-1 s^-1, kcat 0.24 ± 0.03 s^-1